# Furfural diethyl acetal
KEGG compound C14280

[Properties]
Formula: C9H14O3
Exact mass: 170.0943
Mol weight: 170.2057

[Cross-references]
CAS: 13529-27-6
PubChem: 17395280
ChEBI: 34769
NIKKAJI: J241.168G
